Automatic matches of the figure's words to Homo sapiens gene names (unchecked): TSC1, TSC2, RPS6, PER1

Caption: Working model. TORC1 and TORC2 regulate amino acid permease transcription and amino acid uptake via isp7+-dependent regulatory loops. TORC1 and TORC2 oppositely regulate the transcription of isp7+. Overexpression of isp7+ induces phosphorylation of Rps6 in a TORC1-dependent manner but inhibits TORC2-dependent phosphorylation and activation of Gad8.
Paper: Isp7 Is a Novel Regulator of Amino Acid Uptake in the TOR Signaling Pathway. Dana Laor, et al. Mol Cell Biol. 2014 Mar;34(5):794-806. PMC4023818, F10
Pathway figure: Working model
